vicriviroc
Homo sapiens, Comparative Toxicogenomics Database, MeSH C486781

Interactions in context:
- vicriviroc inhibits the reaction [CCL3 protein binds to CCR5 protein] (PMID 15644495)
- vicriviroc inhibits the reaction [CCL5 protein binds to CCR5 protein] (PMID 15644495)

Effects on cell and tissue processes:
- vicriviroc inhibits the reaction [CCL5 protein results in increased positive regulation of cytosolic calcium ion concentration], in HEK293 Cells (PMID 15644495)
